Type: synthetic organic

Targets:
1. mGlu1 receptor [Grm1] (allosteric modulator, negative; pKi 9.0; rat; PMID 17929793)
2. mGlu1 receptor [GRM1] (allosteric modulator, negative; pIC50 8.3; human; PMID 17929793)

Ligand: compound 11c [PMID: 17929793]